Organism: Homo sapiens
Source: DisGeNet, disease

Members (257):
1. ABHD5, ACADM, ACADS, ACADVL, ACTA1, ADAMTS10, ADCY6, ADGRG6, ADSL, AGL, AGRN, AIMP1, ALG14, ALG2, ANO5, ANTXR2, ANXA3, AP1S2, ARX, ASXL1, ATP2A1, ATRX, B3GALNT2, B4GAT1, BAG3, BICD2, BIN1, BLTP1, CAPN3, CASK, CAV3, CCDC78, CFL2, CHAT, CHCHD10, CHKB, CHRNA1, CHRNB1, CHRND, CHRNE, CHRNG, CHST14, CLCF1, CNTN1, CNTNAP1, COL12A1, COL4A1, COL4A2, COL6A1, COL6A2
2. COL6A3, COL9A3, COLQ, CPT2, CRLF1, CRPPA, CRYAB, CTDP1, CUL4B, DAG1, DCX, DES, DMD, DMPK, DNAJB6, DNM2, DOK7, DOLK, DPAGT1, DPM1, DPM2, DPM3, DUX4, DYSF, EBP, ECEL1, EGR2, EIF2S3, EMD, ERBB3, ERCC6, ERCC8, ETFA, ETFB, ETFDH, EXOSC3, FAM111B, FAM20C, FBN2, FGD1, FGFR2, FGFR3, FHL1, FKBP10, FKBP14, FKRP, FKTN, FLNA, FLNB, FLNC
3. GAA, GARS1, GBA1, GBE1, GDAP1, GFER, GFPT1, GLDN, GLE1, GMPPB, GNE, GPC3, GRN, HADH, HADHA, HADHB, HNRNPA1, HSPG2, IBA57, IGHMBP2, IRF6, ISCU, ITGA7, KAT6B, KBTBD13, KLHL40, KLHL41, KLHL7, L1CAM, LAMA2, LAMP2, LARGE1, LDB3, LGI4, LMNA, LMOD3, LPIN1, MATR3, MED12, MEGF10, MFN2, MICU1, MPZ, MTM1, MTMR1, MUSK, MYBPC1, MYF6, MYH14, MYH2
4. MYH3, MYH7, MYH8, MYMK, MYO9A, MYOT, NALCN, NEB, NEFL, NEK9, OFD1, ORAI1, PABPN1, PEX1, PEX10, PEX11B, PEX12, PEX13, PEX14, PEX16, PEX19, PEX26, PEX3, PEX5, PEX6, PEX7, PFKM, PI4KA, PIEZO2, PIP5K1C, PLEC, PLOD1, PLOD2, PNPLA2, POLG, POMGNT1, POMGNT2, POMK, POMT1, POMT2, POR, PRG4, PSD3, PUS1, PYGM, RAPSN, RBCK1, RBM10, RIPK4, RRM2B
5. RYR1, SCARF2, SCN4A, SELENON, SGCA, SGCB, SGCD, SGCG, SIL1, SKI, SLC22A5, SLC25A4, SLC25A42, SLC35A3, SLC52A3, SLC5A7, SLC9A6, SMAD3, SMAD4, SMCHD1, SMPD4, STAC3, STIM1, STIM2, SYNE1, SYNE2, SYT2, TBX22, TCAP, TGFB2, TGFB3, TGFBR1, TGFBR2, TIA1, TK2, TMEM43, TNNI2, TNNT1, TNNT3, TPM2, TPM3, TRIM32, TRPV4, TSEN2, TSEN34, TSEN54, TTN, UBA1, UTRN, VCP
6. VIPAS39, VPS33B, VPS8, YARS2, ZC4H2, ZIC3, ZMPSTE24

Category: Arthrogryposis